ASCC1: pathway-derived functional interactions
Reactome functional interaction network. Organism: Homo sapiens.

ASCC1 is functionally linked, without direction, to [same complex] ALKBH3, ASCC2, ASCC3.